Curated chemical-gene interactions, Comparative Toxicogenomics Database
Organism: Homo sapiens

The compound results in increased activity of protein:
- CAT (PMID 17473450)

The compound results in increased expression of mRNA:
- CAT (PMID 17473450)

Compound: 3,4,5-trihydroxybenzamidoxime (MeSH C074761)
